Trim28: innate immunity interactions
Curated in InnateDB. Organism: Mus musculus.

Eed interacts with Trim28 (physical association). coimmunoprecipitation, stem cell, embryo, PMID 24457600; affinity chromatography technology, PMID 24457600